1,4-dihydroxy-2-naphthoate biosynthesis in Staphylococcus epidermidis (strain ATCC 12228 / FDA PCI 1200)

Class: Quinol/quinone metabolism

Sub-pathway: 1,4-dihydroxy-2-naphthoate from chorismate
Step 2 of 7: 2-succinyl-5-enolpyruvyl-6-hydroxy-3-cyclohexene-1-carboxylate synthase, gene menD (SE_0744), UniProt Q8CPQ5, EC 2.2.1.9
  isochorismate + 2-oxoglutarate + H(+) = 5-enolpyruvoyl-6-hydroxy-2-succinyl-cyclohex-3-ene-1-carboxylate + CO2 [RHEA:25593]
  Cofactors: Mg(2+), Mn(2+), thiamine diphosphate
  Function: Catalyzes the thiamine diphosphate-dependent decarboxylation of 2-oxoglutarate and the subsequent addition of the resulting succinic semialdehyde-thiamine pyrophosphate anion to isochorismate to yield 2-succinyl-5-enolpyruvyl-6-hydroxy-3-cyclohexene-1-carboxylate (SEPHCHC).
  Evidence for the pathway: by sequence model
Step 5 of 7: 2-succinylbenzoate--CoA ligase, gene menE (SE_1464), UniProt Q8CS21, EC 6.2.1.26
  2-succinylbenzoate + ATP + CoA = 2-succinylbenzoyl-CoA + AMP + diphosphate [RHEA:17009]
  Evidence for the pathway: by sequence model
Step 6 of 7: 1,4-dihydroxy-2-naphthoyl-CoA synthase, gene menB (SE_0746), UniProt Q8CPQ4, EC 4.1.3.36
  2-succinylbenzoyl-CoA + H(+) = 1,4-dihydroxy-2-naphthoyl-CoA + H2O [RHEA:26562]
  Cofactors: hydrogencarbonate
  Function: Converts o-succinylbenzoyl-CoA (OSB-CoA) to 1,4-dihydroxy-2-naphthoyl-CoA (DHNA-CoA).
  Evidence for the pathway: by sequence model
